Pathway figure: NAD+ metabolism is elevated in MIBC as compared with NMIBC
Paper: Metabolomics analysis reveals distinct profiles of nonmuscle‐invasive and muscle‐invasive bladder cancer. Divya Sahu, et al. Cancer Med. 2017 Sep;6(9):2106-2120. PMC5603845, F7

Caption: NAD+ metabolism is elevated in MIBC as compared with NMIBC. The de novo pathway of NAD+ synthesis is enhanced, whereas the salvage pathway is repressed in more advanced urothelial carcinoma. Increased of kynurenine, 3‐hydroxykyurenine, and quinolinate suggest a potential role for inflammatory mediators in MIBC.
